ALCAM
Organism: Homo sapiens
Identifier: Q13740
Protein name: CD166 antigen

Regulation collected from pathway and interaction resources:
- CD6 (T-cell differentiation antigen CD6) acts on ALCAM [Baccin2019, BioGRID, CellChatDB, CellPhoneDB, CellTalkDB, DIP, HINT, HPRD, ICELLNET, IntAct, KEGG, LRdb, Lit-BM-17, Wang, connectomeDB2020; PMID 24496453, 7543097, 23602662, 26146185, 29526637, 24945728, 33961781, 9436462]
- ALCAM (CD166 antigen) acts on ALCAM [Cellinker, DIP, HPRD, IntAct; PMID 32589946, 26146185, 11306570]
- L1CAM (Neural cell adhesion molecule L1) acts on ALCAM [ICELLNET, connectomeDB2020; PMID 22983139]
- S100A9 (Protein S100-A9) acts on ALCAM [CellTalkDB; PMID 27151304]
- S100B (Protein S100-B) acts on ALCAM [CellTalkDB; PMID 23729438]
- Signalling regulators without a cited paper, each activates ALCAM: NDRG2 [Wang]
- FOXP3 (Forkhead box protein P3) regulates transcription of ALCAM [HTRIdb; PMID 20554955]
- Transcription factors without a cited paper, each regulates transcription of ALCAM: RELA [IntAct, ReMap, DoRothEA confidence B]
- hsa-miR-192-5p targets the mRNA of ALCAM [miRTarBase; PMID 21119604, 38717494]
- hsa-miR-148b targets the mRNA of ALCAM [miRTarBase; PMID 23667173]
- hsa-miR-215-5p targets the mRNA of ALCAM [miRTarBase; PMID 21119604]
- hsa-miR-483-5p targets the mRNA of ALCAM [miRTarBase; PMID 24710410]
- hsa-miR-9 targets the mRNA of ALCAM [miRDeathDB; PMID 21278745]
- hsa-miR-9-3p targets the mRNA of ALCAM [miRDeathDB; PMID 21278745]
- Small molecules without a cited paper, each acts on ALCAM: 3385 [CancerDrugsDB]
- Binding partners, no direction known: EGFR [HPRD, InnateDB, SPIKE; PMID 16799092, 17145710]; LGALS1 [HINT, IntAct, Lit-BM-17; PMID 24945728, 33961781]; LGALS3 [HINT, IntAct, Lit-BM-17; PMID 24945728, 33961781, 26186194]

Intercellular roles and location: adhesion, cell adhesion, cell surface, cell surface ligand, extracellular, intracellular, ligand, plasma membrane, plasma membrane transmembrane, secreted, transmembrane